Kupffer's vesicle development enabled by carmil3 Drer
GO-CAM causal activity model. Organism: Danio rerio.

Activities:
1. activity of carmil3 [PMID 34599906]
   is causally upstream of or within cell migration [PMID 34599906]
2. activity of carmil3 [PMID 34599906]
   is causally upstream of or within Kupffer's vesicle development [PMID 34599906]
3. activity of carmil3 [PMID 34599906]
   is causally upstream of or within determination of heart left/right asymmetry [PMID 34599906]
Other statements:
- Kupffer's vesicle development
- carmil3
- cell migration
- determination of heart left/right asymmetry
- molecular_function

Gene products: carmil3